Kinetic measurements of one enzymatic reaction
Mus musculus: xanthine oxidase (EC 1.17.3.2), Xdh (Q00519). Source: Identification of mouse liver aldehyde dehydrogenases that catalyze the oxidation of retinaldehyde to retinoic acid (PMID 1888336).
  - forward direction; tissue liver; rate law Michaelis-Menten; pH 8.2, 37 °C; concentration(all-trans-Retinal) 0 to 5e-06 M, Km(all-trans-Retinal) 9e-07 M, concentration(NAD+) 0.0004 M
Mus musculus: aldehyde dehydrogenase (NAD+) (EC 1.2.1.3). Source: Identification of mouse liver aldehyde dehydrogenases that catalyze the oxidation of retinaldehyde to retinoic acid (PMID 1888336).
  - forward direction; tissue liver; rate law Michaelis-Menten; pH 8.2, 37 °C; concentration(all-trans-Retinal) 0 to 5e-06 M, concentration(NAD+) 0.0004 M, Km(all-trans-Retinal) 7e-07 M
  - forward direction; tissue liver; rate law Michaelis-Menten; pH 8.2, 37 °C; concentration(NAD+) 0.0004 M, Km(all-trans-Retinal) 6e-07 M, concentration(all-trans-Retinal) 0 to 5e-06 M
Mus musculus: retinal dehydrogenase (EC 1.2.1.36), Aldh1a1 (P24549). Source: Enzymatic characterization of recombinant mouse retinal dehydrogenase type 1 (PMID 12754104).
  - forward direction; recombinant; pH 7.5, 25 °C; concentration(NAD+) 0.000603 M, concentration(all-trans-Retinal) 2e-06 to 2e-05 M, Km(all-trans-Retinal) 1.16e-05 M, concentration(unknown compound) 0.0012 to 0.0024 mg/ml, Vmax 1.427e-06 mol s^-1 g^-1
  - forward direction; inhibited by Chloral hydrate; rate law Competitive inhibition; recombinant; pH 7.5, 25 °C; concentration(Chloral hydrate) 0 to 3e-06 M, Ki(Chloral hydrate) 4.5e-06 M, concentration(unknown compound) 0.002 mg/ml, concentration(all-trans-Retinal) 1e-05 M, concentration(NAD+) 0.000603 M
  - forward direction; inhibited by Acetaldehyde; rate law Competitive inhibition; recombinant; pH 7.5, 25 °C; Ki(Acetaldehyde) 4.94e-05 M, concentration(NAD+) 0.000603 M, concentration(unknown compound) 0.002 mg/ml, concentration(all-trans-Retinal) 1e-05 M, concentration(Acetaldehyde) 0 to 2e-05 M
Mus musculus: aldehyde dehydrogenase [NAD(P)+] (EC 1.2.1.5), Aldh1a3 (Q9JHW9). Source: Characterization of retinaldehyde dehydrogenase 3 (PMID 16241904).
  - forward direction; rate law Michaelis-Menten; recombinant; pH 8.5, 37 °C; Km(all-trans-Retinal) 2e-07 M, concentration(unknown compound) 2e-09 to 2e-07 M, kcat/Km(all-trans-Retinal) 1.95e+07 M^-1 s^-1, kcat 3.9 s^-1, concentration(NAD+) 0.0005 M, concentration(all-trans-Retinal) 0 to 0.0001 M
  - forward direction; Km(all-trans-Retinal) 2e-07 M, concentration(Enzyme) 2e-09 to 2e-07 M, concentration(NAD+) 0.0005 M, concentration(all-trans-Retinal) 0 to 0.0001 M, kcat 13 s^-1, kcat/Km(all-trans-Retinal) 5.2e+07 M^-1 s^-1
Rattus norvegicus: aldehyde dehydrogenase (NAD+) (EC 1.2.1.3), Aldh1a1 (P51647). Source: Rat liver constitutive and phenobarbital-inducible cytosolic aldehyde dehydrogenases are highly homologous proteins that function as distinct isozymes (PMID 10998257).
  - forward direction; tissue liver; recombinant; pH 8.5, 24 °C; concentration(unknown compound) 0.007 to 0.009 mg/ml, concentration(all-trans-Retinal) 2e-06 to 2e-05 M, Km(all-trans-Retinal) 6e-07 M, concentration(NAD+) 0.0005 M, kcat/Km(all-trans-Retinal) 5e+04 M^-1 s^-1, kcat 0.03 s^-1

Reaction: NAD+ + H2O + all-trans-Retinal <-> NADH + H+ + Retinoate (SABIO-RK)